MRPL42: pathway-derived functional interactions
Reactome functional interaction network. Organism: Homo sapiens.

- MRPL42 is acted on by [catalysis, same complex, shared input] AURKAIP1, CHCHD1, DAP3, ERAL1, KGD4, MRPS10, MRPS11, MRPS12, MRPS14, MRPS15, MRPS16, MRPS17, MRPS18A, MRPS18B, MRPS18C, MRPS2, MRPS21, MRPS22, MRPS23, MRPS24, MRPS25, MRPS26, MRPS27, MRPS28, MRPS30, MRPS31, MRPS33, MRPS34, MRPS35, MRPS5, MRPS6, MRPS7, MRPS9, PTCD3.
- MRPL42 is acted on by [catalysis, shared input] MTIF2, MTIF3.
- MRPL42 is functionally linked, without direction, to [same complex, shared input] GFM1, GFM2, MRPL58, MRRF, MTRF1L, TUFM.
- MRPL42 is functionally linked, without direction, to [same complex] GADD45GIP1, MRPL1, MRPL10, MRPL11, MRPL12, MRPL13, MRPL14, MRPL15, MRPL16, MRPL17, MRPL18, MRPL19, MRPL2, MRPL20, MRPL21, MRPL22, MRPL23, MRPL24, MRPL27, MRPL28, MRPL3, MRPL30, MRPL32, MRPL33, MRPL34, MRPL35, MRPL36, MRPL37, MRPL38, MRPL39, MRPL4, MRPL40, MRPL41, MRPL43, MRPL44, MRPL45, MRPL46, MRPL47, MRPL48, MRPL49, MRPL50, MRPL51, MRPL52, MRPL53, MRPL54, MRPL55, MRPL57, MRPL9, OXA1L.